Reaction catalysed:
- thiamine phosphate + ATP = thiamine diphosphate + ADP
Rhea reactions: thiamine phosphate + ATP = thiamine diphosphate + ADP (RHEA:15913)
Pathways recorded on its proteins:
- Cofactor biosynthesis; thiamine diphosphate biosynthesis; thiamine diphosphate from thiamine phosphate (27)

Swiss-Prot proteins (27 in 27 organisms):
- Aquifex aeolicus (strain VF5): thiL (O67883)
- Archaeoglobus fulgidus (strain ATCC 49558 / DSM 4304 / JCM 9628 / NBRC 100126 / VC-16): thiL (O29525)
- Bacillus subtilis (strain 168): thiL (O05514)
- Buchnera aphidicola subsp. Acyrthosiphon pisum (strain APS) (Acyrthosiphon pisum symbiotic bacterium): thiL (P57532)
- Buchnera aphidicola subsp. Schizaphis graminum (strain Sg): thiL (Q8K9A5)
- Caulobacter vibrioides (strain ATCC 19089 / CIP 103742 / CB 15) (Caulobacter crescentus): thiL (Q9A8J2)
- Corynebacterium glutamicum (strain ATCC 13032 / DSM 20300 / JCM 1318 / BCRC 11384 / CCUG 27702 / LMG 3730 / NBRC 12168 / NCIMB 10025 / NRRL B-2784 / 534): thiL (Q8NQV0)
- Escherichia coli (strain K12): thiL (P0AGG0)
- Escherichia coli O157:H7: thiL (Q8XE87)
- Escherichia coli O6:H1 (strain CFT073 / ATCC 700928 / UPEC): thiL (P0AGG1)
- Haemophilus influenzae (strain ATCC 51907 / DSM 11121 / KW20 / Rd): thiL (Q57190)
- Halobacterium salinarum (strain ATCC 700922 / JCM 11081 / NRC-1) (Halobacterium halobium): thiL (Q9HNP1)
- Leptospira interrogans serogroup Icterohaemorrhagiae serovar Lai (strain 56601): thiL (Q8F0S9)
- Methanocaldococcus jannaschii (strain ATCC 43067 / DSM 2661 / JAL-1 / JCM 10045 / NBRC 100440) (Methanococcus jannaschii): thiL (Q60337)
- Methanopyrus kandleri (strain AV19 / DSM 6324 / JCM 9639 / NBRC 100938): thiL (Q8TXQ3)
- Methanospirillum hungatei JF-1 (strain ATCC 27890 / DSM 864 / NBRC 100397 / JF-1): thiL (Q2FSV9)
- Methanothermobacter thermautotrophicus (strain ATCC 29096 / DSM 1053 / JCM 10044 / NBRC 100330 / Delta H) (Methanobacterium thermoautotrophicum): thiL (O27447)
- Mycobacterium tuberculosis (strain ATCC 25618 / H37Rv): thiL (P9WG71)
- Mycobacterium tuberculosis (strain CDC 1551 / Oshkosh): thiL (P9WG70)
- Nitrosopumilus maritimus (strain SCM1): thiL (A9A3T2)
- Prochlorococcus marinus (strain SARG / CCMP1375 / SS120): thiL (Q7VEI9)
- Pyrobaculum calidifontis (strain DSM 21063 / JCM 11548 / VA1): thiL (A3MTW6)
- Pyrococcus abyssi (strain GE5 / Orsay): thiL (Q9V1N8)
- Pyrococcus horikoshii (strain ATCC 700860 / DSM 12428 / JCM 9974 / NBRC 100139 / OT-3): thiL (O59497)
- Rhodopirellula baltica (strain DSM 10527 / NCIMB 13988 / SH1): thiL (Q7UPP0)
- Salmonella typhimurium (strain LT2 / SGSC1412 / ATCC 700720): thiL (P55881)
- Synechococcus elongatus (strain ATCC 33912 / PCC 7942 / FACHB-805) (Anacystis nidulans R2): thiL (Q54757)

This is EC 2.7.4.16, thiamine-phosphate kinase.
Other names: Thiamine-monophosphate kinase
Class: Transferases (EC 2.-.-.-) > Transferring phosphorus-containing groups (EC 2.7.-.-) > Phosphotransferases with a phosphate group as acceptor (EC 2.7.4.-)
